MNXR176462: RXN-12605.c

Reaction: (4S)-4-(5,5-dimethylcyclohex-1-en-1-yl)cyclohex-1-ene-1-carbaldehyde (MNXM10158) + O2 (MNXM735438) + NADPH (MNXM738702) = NADP(+) (MNXM5) + zealexin A1 (MNXM7886) + H2O (WATER)
Mass and charge balanced.
EC numbers: 1.14.13.-

The same reaction in each source database:
- ModelSEED rxn23038 (RXN-12605.c): NADPH + O2 + 4-(5,5-dimethylcyclohex-1-en-1-yl)cyclohex-1-ene-1-carbaldehyde = H2O + NADP + 4-(5,5-dimethylcyclohex-1-en-1-yl)-cyclohex-1-ene-1-carboxylic acid
